SPTM-Hmyc activity
Membrane-Anchored Hairless Protein Restrains Notch Signaling Activity. Dieter Maier. Genes (Basel). 2020 Nov;11(11):1315. PMC7694644, F10

Model of SPTM-Hmyc activity. (a) Wild-type situation of Notch signaling pathway: ligands like Delta activate Notch, releasing the intracellular Notch domain (ICN). On its way to the nucleus, ICN binds to Su(H) in the cytoplasm. Together with other activator molecules, this complex activates the Notch target genes. Outside the Notch activation domain (dashed lines), the process is antagonized by Hairless, which binds Su(H) in the cytoplasm and transports it in the nucleus, where, together with co-repressors, it forms a repressor complex to silence Notch target genes; (b) SPTM-Hmyc integrates into membranes (cell membrane and ER and/or Golgi), sequestering freely available Su(H). Consequently, less activator and repressor complexes are present on the DNA. Since the ratio between activation and repression remains almost unchanged, little phenotypic consequences are observed. Yet, a slight downregulation of Notch activity indicates reduced availability of Su(H) for recruitment by ICN; (c) Overexpression of both, SPTM-Hmyc and Su(H), gives a mixed result: repression of Notch targets at places of highest Notch activity, and activation of Notch targets elsewhere. The former may reveal insufficient availability of Su(H) due to sequestration by SPTM-Hmyc. The latter may result from recruitment of ectopic Su(H) into activator complexes by spurious levels of ICN in cells that are normally repressed by H activity; (d) Su(H)LLL is deficient for the binding of H, here shown by a defective C-terminal domain (brown and clipped, instead of a full orange circle). Ectopic Su(H)LLL hence acts independently of SPTM-Hmyc, causing a much higher Notch activation than in (c). Note that SPTM-Hmyc is still able to sequester wild-type Su(H), yet affecting likewise activator and repressor complexes as in (b).

Candidate Homo sapiens genes, from OCR of the figure and alias matching: NOTCH2, NOTCH4, NOTCH1, NOTCH3, MYC, RBPJL
